Reaction: H2O + Phenyl alpha-D-maltoside <-> Maltose + Phenol (SABIO-RK)
MetaNetX Reaction: MNXR130953

Apis mellifera: alpha-glucosidase (EC 3.2.1.20), Q17058. Source: Purification and substrate specificity of honeybee, Apis mellifera L., alpha-glucosidase III (PMID 11515546).
  - H2O + Phenyl alpha-D-maltoside => Phenol + Maltose; rate law Michaelis-Menten; pH 5.5, 35 °C; Km(Phenyl alpha-D-maltoside) 0.0065 M, kcat 21.5 s^-1, kcat/Km(Phenyl alpha-D-maltoside) 3310 M^-1 s^-1, concentration(unknown compound) 0.002 mg/ml, Vmax 0.05683 g/(s g, concentration(Phenyl alpha-D-maltoside) 0.002 to 0.0133 M